Pathway figure: Signaling pathways involved in sarcopenia ,
Paper: Molecular mechanisms and therapeutic interventions in sarcopenia. Sung Sup Park, et al. Osteoporos Sarcopenia. 2017 Sep;3(3):117-122. PMC6372765, Fig. 1
Possible Homo sapiens genes, matched automatically to the figure's text: GDF11, IGF1, PDK1, IGF1R, IRS1, FBXO40, SMAD2, SMAD3, MTOR, GSK3B, CTNNB1, EIF4E, EIF4B

Caption: The signaling pathways involved in sarcopenia , . Insulin/IGF-1 signaling positively regulates muscle mass by activation of Akt. IGF-1 activates Akt, and subsequently mTORC1 via IRS1-PI3K axis. mTORC1 induces protein synthesis by phosphorylating S6K and 4E-BP. Akt inhibits GSK3β, which in turn relieves inhibition onto the translation initiation factor eIF2B, resulting in increased protein synthesis. Akt also inhibits FOXO transcription factors, and thereby decreases the expression of MAFbx and MuRF1. Another E3 ligase, Fbxo40, ubiquitinates IRS1. Galpha-i2 pathway induces muscle hypertrophy in a PKC-dependent manner. The myostatin/GDF11/activin/TGFβ are negative muscle regulators. Activation of Smad proteins inhibits the Akt signal to FOXO-mediated expression of MAFbx and MuRF1. Akt-mTORC1 inhibits Smad 2,3 in a reciprocal manner. 4E-BP, eIF4E-binding protein; FOXO, Forkhead box O; GDF11, growth differentiation factor 11; GSK3β, glycogen synthase kinase 3 beta; IGF-1, insulin-like growth factor 1; IRS1, insulin receptor substrate 1; MAFbx, muscle atrophy Fbox; mTORC1, mammalian target of rapamycin complex 1; MuRF1, muscle ring finger 1; PI3K, PtdIns-3-OH kinase; S6K, S6 kinase 1.
